FOXL2 (Homo sapiens): relations recorded in Comparative Toxicogenomics Database
Gene-to-gene relations here were derived automatically, often by joining two papers through a shared chemical. They need not mean that one gene acts on the other.

FOXL2 controls expression of PTGS2 [PMID 19797124].
FOXL2 has its expression controlled by LINC01391 [PMID 33656867]; MIR17 [PMID 34537908]; NOG [PMID 27188386].
FOXL2 is affected by 5-fluorouracil [PMID 34151400]; N(alpha)-methyl-L-tryptophan [PMID 31054353]; Resveratrol [PMID 23557933]; all-trans-retinoic acid [PMID 21934132, 30476341]; arsenite(3-) [PMID 23974009]; benzo[a]pyrene [PMID 27901495]; bis(2-ethylhexyl) phthalate [PMID 27495896, 31163220]; cadmium atom [PMID 24376830]; dexamethasone [PMID 34537908]; dorsomorphin [PMID 27188386]; entinostat [PMID 27188386]; iron dichloride [PMID 35984750]; ketoconazole [PMID 36621641]; mercury dibromide [PMID 26272509, 27188386]; mifepristone [PMID 34537908]; phenylmercury acetate [PMID 26272509, 27188386]; tamoxifen [PMID 19797124]; testosterone [PMID 33359661]; valproic acid [PMID 17963808, 23179753, 25979313, 27188386, 29154799].
FOXL2 is in a complex with CDKN1B; ESR1.